Nucleic Acid Processing

ModelSEED biochemistry holds 88 reactions in this class.

Broader classes: Macromolecule Modification

Narrower classes: tRNA Splicing

Pathways whose reactions all fall in this class (20):
- 5-(carboxymethoxy)uridine biosynthesis (2 reactions)
- 7-(3-amino-3-carboxypropyl)-wyosine biosynthesis (4 reactions)
- archaeosine biosynthesis I (2 reactions)
- archaeosine biosynthesis II (2 reactions)
- L-alanine biosynthesis III (2 reactions)
- methylwyosine biosynthesis (4 reactions)
- mRNA capping I (6 reactions)
- mRNA capping II (8 reactions)
- N6-L-threonylcarbamoyladenosine37-modified tRNA biosynthesis (2 reactions)
- queuosine biosynthesis (7 reactions)
- tRNA methylation (yeast) (16 reactions)
- tRNA processing (16 reactions)
- tRNA splicing I (8 reactions)
- tRNA splicing II (2 reactions)
- tRNA-uridine 2-thiolation (bacteria) (9 reactions)
- tRNA-uridine 2-thiolation (cytoplasmic) (6 reactions)
- tRNA-uridine 2-thiolation (mammalian mitochondria) (4 reactions)
- tRNA-uridine 2-thiolation (thermophilic bacteria) (5 reactions)
- tRNA-uridine 2-thiolation (yeast mitochondria) (4 reactions)
- wybutosine biosynthesis (6 reactions)